Candidate Homo sapiens genes, from OCR of the figure and alias matching: BCR, CD19, LYN, TRAF3, SYK, PLCG2, GRB2, BLNK, TRAF2, RELB, BCL10, REL

Caption: B cell receptor (BCR) signals are initiated by SRC family kinases such as LYN, which phosphorylates immunoreceptor tyrosine-based activation motifs (ITAMs) on the BCR signalling complex (Igα and Igβ). Phosphorylation of SYK then initiates multiple interacting downstream pathways (for simplicity, not all pathways and components are shown). These include the phosphoinositide 3-kinase (PI3K) pathway, which culminates in the activation of AKT1 and nuclear factor of activated T cells (NFAT), and the activation of Bruton’s tyrosine kinase (BTK), which has multiple downstream effects. Among these effects are the induction of phospholipase Cγ2 (PLCγ2) activity, which mediates hydrolysis of phosphatidylinositol-4,5-bisphosphate (PtdIns(4,5)P2) to produce inositol-1,4,5-trisphosphate (InsP3) and diacylglycerol (DAG), and the activation of protein kinase Cβ (PKCβ), which in turn leads to activation of the canonical nuclear factor-κB1 (NF-κB1; also known as p50) pathway through the BCL-10–MALT1–CARMA1 complex. These mediators have multiple downstream effects, including the upregulation of p100 transcription but not p100 processing. By contrast, the B cell-activating factor receptor (BAFFR) preferentially activates the non-canonical NF-κB2 (also known as p52) pathway by inhibiting interactions between tumour necrosis factor receptor-associated factor 2 (TRAF2) and TRAF3 that otherwise would mediate the degradation of NF-κB-inducing kinase (NIK). The resulting NIK accumulation leads to increased processing of p100 and the generation of NF-κB2–ReLB heterodimers, which translocate to the nucleus where they upregulate the transcription of anti-apoptotic genes. However, BAFFR signals do not generate additional p100 and they can rapidly exhaust cellular stores of p100. So, only continued signalling through both receptors yields sustained anti-apoptotic gene expression and supports B cell survival. BCL-10, B cell lymphoma 10; BLNK, B cell linker; CARMA1, also known as CARD11 (caspase recruitment domain-containing protein 11); GRB2, growth factor receptor-bound protein 2; IKK, inhibitor of NF-κB kinase; MALT1, mucosa-associated lymphoid tissue lymphoma translocation gene 1; MCL1, myeloid cell leukaemia sequence 1.
Paper: Signalling crosstalk in B cells: managing worth and need. Michael P. Cancro. Nat Rev Immunol. ;9(9):657-661. PMC2766863, F2
Pathway figure: Signalling crosstalk in B cells: managing worth and need
